MNXR117886: 3,6-dihydroxynicotinate synthase

Reaction: 1-methylpyrrolinium (MNXM1615) + 1,2-dihydropyrimidine (MNXM97369) = H(+) (MNXM1) + 3,6-dihydronicotine (MNXM97391)
Mass and charge balanced.
Compounds:
- 1-methylpyrrolinium (MNXM1615; chebi:27435), C5H10N, charge 1, SMILES C[N+]1=CCCC1
- 1,2-dihydropyrimidine (MNXM97369; metacycM:CPD-14075), C5H8N, charge 1, SMILES C1=CC[NH2+]C=C1
- H(+) (MNXM1; mnx:PROTON), H, charge 1, SMILES [H+]
- 3,6-dihydronicotine (MNXM97391; metacycM:CPD-14076), C10H17N2, charge 1, SMILES C[NH+]1CCC[C@H]1C1C=CCN=C1

The same reaction in each source database:
- MetaCyc RXN-13059 (3,6-dihydroxynicotinate synthase): 1,2-dihydropyrimidine + 1-methylpyrrolinium => 3,6-dihydronicotine + H+
- ModelSEED rxn23350 (3,6-dihydroxynicotinate synthase; RXN-13059.c): 1-Methylpyrrolinium + 1,2-dihydropyrimidine = H+ + 3,6-dihydroxynicotine
